Causal activity model. Organism: Danio rerio.

1. activity of wrap73 [PMID 33693649]
   is causally upstream of or within lens development in camera-type eye [PMID 33693649]

2. activity of wrap73 [PMID 33693649]
   is causally upstream of or within retina layer formation [PMID 33693649]
Other statements:
- lens development in camera-type eye
- molecular_function
- wrap73

Gene products: wrap73

Model: lens development enabled by wrap73 (D.rerio)